MNXR161043: reaction in the MetaNetX namespace

Reaction: Phosphatidylcholine(16:0/16:0) = phosphocholine + 1,2-dihexadecanoyl-sn-glycerol
Not balanced or not checked.

The same reaction in each source database:
- BiGG PLCC: 1,2-Diacyl-sn-glycerol (dihexadecanoyl, n-C16:0) + Choline phosphate C5H13NO4P = Phosphatidylcholine(16:0/16:0)
